MNXR105704: Y+LAT2 Utilized transport

Reaction: Na(+) (MNXM27) [side 1] + glycine (MNXM29) [side 2] + L-tyrosine (MNXM76) [side 1] = Na(+) (MNXM27) [side 2] + glycine (MNXM29) [side 1] + L-tyrosine (MNXM76) [side 2]
Mass and charge balanced. Transport between compartments.
Compounds:
- Na(+) (MNXM27; chebi:29101), Na, charge 1, SMILES [Na+]
- glycine (MNXM29; chebi:57305), C2H5NO2, charge 0, SMILES [NH3+]CC(=O)[O-]
- L-tyrosine (MNXM76; chebi:58315), C9H11NO3, charge 0, SMILES [NH3+][C@@H](CC1=CC=C(O)C=C1)C(=O)[O-]

The same reaction in each source database:
- BiGG r1777 (Y+LAT2 Utilized transport): Sodium [cytosol] + L-Tyrosine [cytosol] + Glycine [extracellular] = Glycine [cytosol] + Sodium [extracellular] + L-Tyrosine [extracellular]
- VMH r1777: Sodium [extracellular] + Glycine [cytosol] + L-tyrosine [extracellular] => Sodium [cytosol] + Glycine [extracellular] + L-tyrosine [cytosol]
